hydroxymethylpyrimidine salvage

Organisms with evidence: Saccharomyces cerevisiae, Bacillus subtilis subsp. subtilis str. 168, Escherichia coli str. K-12 substr. MG1655, Arabidopsis thaliana
Source: MetaCyc

Steps:
1. ATP + 4-amino-2-methyl-5-pyrimidinemethanol => H+ + ADP + 4-amino-2-methyl-5-(phosphooxymethyl)pyrimidine (EC 2.7.1.49; OHMETPYRKIN-RXN)
   enzyme: HMP kinase [Saccharomyces cerevisiae], encoded by THI20 (YOL055C)
   enzyme: hydroxymethylpyrimidine kinase [Bacillus subtilis], encoded by thiD (BSU11710)
   enzyme: hydroxymethylpyrimidine kinase [Escherichia coli], encoded by pdxK (b2418); inhibited by 4-amino-2-methyl-5-pyrimidinemethanol (competitive), pyridoxine (competitive); located in cytosol
   enzyme: hydroxymethylpyrimidine (HMP) kinase [Saccharomyces cerevisiae], encoded by THI21 (YPL258C)
   enzyme: hydroxymethylpyrimidine kinase [Escherichia coli], encoded by thiD (b2103); inhibited by pyridoxine (competitive); located in cytosol
   enzyme: 4-amino-2-methyl-5-hydroxymethylpyrimidine kinase [Arabidopsis thaliana], encoded by TH1 (At1g22940)
2. 4-amino-2-methyl-5-(phosphooxymethyl)pyrimidine + ATP => 4-amino-2-methyl-5-(diphosphooxymethyl)pyrimidine + ADP (EC 2.7.4.7; PYRIMSYN3-RXN)
   enzyme: HMP-P kinase [Saccharomyces cerevisiae], encoded by THI20 (YOL055C)
   enzyme: phosphomethylpyrimidine kinase [Escherichia coli], encoded by thiD (b2103); located in cytosol
   enzyme: hydroxymethylpyrimidine phosphate (HMP-P) kinase [Saccharomyces cerevisiae], encoded by THI21 (YPL258C)
   enzyme: 4-amino-2-methyl-5-hydroxymethylpyrimidine phosphate kinase [Arabidopsis thaliana], encoded by TH1 (At1g22940)
   enzyme: 4-amino-2-methyl-5-phosphomethylpyrimidine kinase [Bacillus subtilis], encoded by thiD (BSU11710)

Genes (5): THI20, thiD, pdxK, THI21, TH1

Identifier: PWY-6910
Synonyms: HMP salvage
Pathway class: Thiamine Diphosphate Salvage
Part of: thiamine diphosphate salvage II
Linked pathways: 4-amino-2-methyl-5-(diphosphooxymethyl)pyrimidine -> hydroxymethylpyrimidine salvage -> 4-amino-2-methyl-5-diphosphomethylpyrimidine biosynthesis I
Expected taxonomic range: Viridiplantae; Fungi; Archaea; Bacteria
